EC 4.1.2.48: low-specificity L-threonine aldolase (BRENDA) (part 2 of 2)
Reaction: L-allo-threonine = glycine + acetaldehyde

Protein in Saccharomyces cerevisiae: GLY1 (P37303) [Liu 1997]
Substrates and products in Saccharomyces cerevisiae: L-allo-threonine -> glycine + acetaldehyde [Liu 1997]; L-threonine <=> glycine + acetaldehyde [Liu 1997]
Cofactors in Saccharomyces cerevisiae: pyridoxal 5'-phosphate (2 mol pyridoxal 5'-phosphate per 4 mol of subunit) [Liu 1997]
KM in Saccharomyces cerevisiae: 10 mM for L-allo-threonine (pH 8.0, 30°C) [Liu 1997]; 55 mM for L-threonine (pH 8.0, 30°C) [Liu 1997]
kcat in Saccharomyces cerevisiae: 41 s-1 for L-allo-threonine (pH 8.0, 30°C) [Liu 1997]; 43 s-1 for L-threonine (pH 8.0, 30°C) [Liu 1997]
kcat/KM in Saccharomyces cerevisiae: 0.78 mM-1 s-1 for L-threonine (pH 8.0, 30°C) [Liu 1997]; 4.1 mM-1 s-1 for L-allo-threonine (pH 8.0, 30°C) [Liu 1997]
Specific activity in Saccharomyces cerevisiae: 2.5 µmol/min/mg (pH 8.0, 30°C) [Liu 1997]
Subunits in Saccharomyces cerevisiae: homotetramer (4 * 41000, SDS-PAGE) [Liu 1997]; homotetramer (4 * 42000, calculated from sequence) [Liu 1997]
Molecular weight in Saccharomyces cerevisiae: 41000 Da (4 * 41000, SDS-PAGE) [Liu 1997]; 42000 Da (4 * 42000, calculated from sequence) [Liu 1997]; 170000 Da (gel filtration) [Liu 1997]
pH optimum in Saccharomyces cerevisiae: 8 (assay at) [Liu 1997]; 8.5-9 (aldehyde formation from L-allo-threonine) [Liu 1997]
Temperature optimum in Saccharomyces cerevisiae: 30 °C (assay at) [Liu 1997]; 55 °C (aldehyde formation from L-allo-threonine) [Liu 1997]
pH stability in Saccharomyces cerevisiae: 6.5-10 (30 min, stable) [Liu 1997]
Thermal stability in Saccharomyces cerevisiae: 50 °C (15 min, enzyme retains only 25% of activity) [Liu 1997]
Cloning in Saccharomyces cerevisiae: cloned into pUCl18, and expressed in Escherichia coli [Liu 1997]
Names used in Saccharomyces cerevisiae: GLY1 [Liu 1997]; L-TA [Liu 1997]; low specificity L-TA [Liu 1997]

Protein in Vanrija humicola: studied in [Kumagai 1972, Yamada 1970]
Substrates and products in Vanrija humicola: L-allo-threonine <=> glycine + acetaldehyde [Yamada 1970]; L-serine -> glycine + formaldehyde [Yamada 1970]; L-threonine <=> glycine + acetaldehyde [Yamada 1970]
Cofactors in Vanrija humicola: pyridoxal 5'-phosphate (Km: 0.00025 mM, 1 mol of pyridoxal phosphate binds 46000 g of protein) [Kumagai 1972]; pyridoxal 5'-phosphate (contains 6 mol of pyridoxal 5'-phosphate per mol of enzyme) [Yamada 1970]
Metals and ions in Vanrija humicola: K+ (K+ or NH4+ required for maximal activity) [Kumagai 1972]
Activators (+) in Vanrija humicola: NH4+ (K+ or NH4+ required for maximal activity) [Kumagai 1972]
Inhibitors (-) in Vanrija humicola: Ba2+ (inhibited activation by K+ or NH4+) [Kumagai 1972]; Ca2+ (inhibited activation by K+ or NH4+) [Kumagai 1972]; Mg2+ (inhibited activation by K+ or NH4+) [Kumagai 1972]; Na+ (inhibited activation by K+ or NH4+) [Kumagai 1972]; tetrahydrofolate (inhibits interconversion of L-serine and glycine) [Yamada 1970]
Specific activity in Vanrija humicola: 2.91 µmol/min/mg (pH 8.5, 30°C) [Kumagai 1972]; 2.91 µmol/min/mg (pH 8.6, 30°C) [Yamada 1970]
Molecular weight in Vanrija humicola: 277000 Da (ultracentrifugation) [Kumagai 1972, Yamada 1970]
pH optimum in Vanrija humicola: 8.5 (assay at) [Kumagai 1972]; 8.5 (substrate: L-threonine, Tris-chloride buffer) [Yamada 1970]; 10 (substrate: L-allo-threonine, Tris-chloride buffer) [Yamada 1970]
Temperature optimum in Vanrija humicola: 30 °C (assay at) [Kumagai 1972, Yamada 1970]

Protein in Streptococcus thermophilus: studied in [Gutierrez 2008]
Substrates and products in Streptococcus thermophilus: (R)-N-Cbz-alaninal + glycine -> (2S,3R,4R)-2-amino-4-(benzyloxycarbonylamino)-3-hydroxypentanoic acid (conversion: 60%, glycine concentration: 70 mM, reaction temperature: 4°C, yield: 30%, L-erythro/L-threo: 100:0) [Gutierrez 2008]; benzyloxyacetaldehyde + glycine -> (2S,3R)-2-amino-4-(benzyloxy)-3-hydroxybutanoic acid (conversion: 68%, glycine concentration: 70 mM, reaction temperature: 4°C, yield: 40%, L-erythro/L-threo: 97:3) [Gutierrez 2008]; by manipulating reaction parameters, SHMT yields exclusively L-erythro diastereomers in 34-60% conversion. SHMT is among the most stereoselective L-threonine aldolases described. This is due to its activity-temperature dependence: at 4°C SHMT has high synthetic activity but negligible retro-aldol activity on l-threonine. Thus, the kinetic l-erythro isomer is largely favored and the reactions are virtually irreversible, highly stereoselective, and in turn, give excellent conversion [Gutierrez 2008]; N-(S)-benzyloxycarbonyl-alaninal + glycine -> (2S,3R,4S)-2-amino-4-(benzyloxycarbonylamino)-3-hydroxypentanoic acid (conversion: 48%, glycine concentration: 280 mM, reaction temperature: 4°C, yield: 30%, L-erythro/L-threo: 100:0) [Gutierrez 2008]; N-benzyloxycarbonyl-3-aminopropanal + glycine -> (2S,3R)-2-amino-5-(benzyloxycarbonylamino)-3-hydroxypentanoic acid (conversion: 34%, glycine concentration: 70 mM, reaction temperature: 25°C, yield: 10%, L-erythro/L-threo: 50:50) [Gutierrez 2008]; N-benzyloxycarbonyl-3-aminopropanal + glycine -> (2S,3S)-2-amino-5-(benzyloxycarbonylamino)-3-hydroxypentanoic acid (conversion: 20%, glycine concentration: 70 mM, reaction temperature: 4°C, yield: 3%, L-erythro/L-threo: 100:0) [Gutierrez 2008]; N-benzyloxycarbonyl-glycinal + glycine -> (2S,3R)-2-amino-4-(benzyloxycarbonylamino)-3-hydroxybutanoic acid (conversion: 35%, glycine concentration: 70 mM, reaction temperature: 4°C, yield: 13%, L-erythro/L-threo: 86:14) [Gutierrez 2008]; N-benzyloxycarbonyl-glycinal + glycine -> (2S,3S)-2-amino-4-(benzyloxycarbonylamino)-3-hydroxybutanoic acid (conversion: 35%, glycine concentration: 70 mM, reaction temperature: 4°C, yield: 13%, L-erythro/L-threo: 86:14) [Gutierrez 2008]
Cofactors in Streptococcus thermophilus: pyridoxal 5'-phosphate [Gutierrez 2008]
pH optimum in Streptococcus thermophilus: 6.5 (assay at) [Gutierrez 2008]
Names used in Streptococcus thermophilus: serine hydroxy-methyl transferase [Gutierrez 2008]; SHMT [Gutierrez 2008]

Protein in Streptomyces avermitilis: studied in [Baik 2009]
Substrates and products in Streptomyces avermitilis: glycine + 3,4-dihydroxybenzaldehyde <=> L-threo-3,4-dihydroxyphenylserine [Baik 2009]
pH optimum in Streptomyces avermitilis: 6.5 [Baik 2009]
Temperature optimum in Streptomyces avermitilis: 10 °C [Baik 2009]
Cloning in Streptomyces avermitilis: recombinantly expressed in Escherichia coli [Baik 2009]
Application in Streptomyces avermitilis: biotechnology (a continuous bioconversion system for L-threo-3,4-dihydroxyphenylserine production is developed that uses whole-cell biocatalyst of recombinant Escherichia coli expressing L-TA genes cloned from Streptomyces avelmitilis MA-4680. Maximum conversion rates are observed at 2 M glycine, 145 mM 3,4-dihydroxybenzaldehyde, 0.75% Triton-X, 5 g Escherichia coli cells/l, pH 6.5 and 10°C. In the optimized condition, overall productivity is 8 g/l) [Baik 2009]
Names used in Streptomyces avermitilis: L-TA [Baik 2009]; threonine aldolase [Baik 2009]

Protein in Streptomyces coelicolor A3(2): studied in [Balk 2007, Gwon 2010]
Natural substrates and products in Streptomyces coelicolor A3(2): L-Thr -> glycine + acetaldehyde [Gwon 2010]
Substrates and products in Streptomyces coelicolor A3(2): glycine + 3,4-dihydroxybenzaldehyde -> L-threo-3,4-dihydroxyphenylserine (L-threo-3,4-dihydroxyphenylserine synthesis activity is dramatically decreased when the condensation reaction is repeated) [Balk 2007]; L-phenylserine -> ? [Balk 2007]; L-Thr -> glycine + acetaldehyde [Balk 2007]; L-threo-3,4-dihydroxyphenylserine -> glycine + 3,4-dihydroxybenzaldehyde [Balk 2007]; glycine + 3,4-dihydroxybenzaldehyde <=> L-threo-3,4-dihydroxyphenylserine + L-erythro-3,4-dihydroxyphenylserine [Gwon 2010]

Protein in Pseudomonas sp. NCIMB 10558: ltaE (O50584) [Liu 1998b]
Substrates and products in Pseudomonas sp. NCIMB 10558: L-allo-threonine <=> glycine + acetaldehyde [Liu 1998b]; L-erythro-phenylserine -> glycine + benzaldehyde [Liu 1998b]; L-threo-beta-3,4-dihydroxyphenylserine -> glycine + 3,4-dihydroxybenzaldehyde [Liu 1998b]; L-threo-beta-3,4-methylenedioxyphenylserine -> ? [Liu 1998b]; L-threonine <=> glycine + acetaldehyde [Liu 1998b]

Protein in Candida albicans: GLY1 (O13427) [McNeil 2000]
Natural substrates and products in Candida albicans: glycine metabolism [McNeil 2000]
Substrates and products in Candida albicans: L-threonine <=> glycine + acetaldehyde [McNeil 2000]
Specific activity in Candida albicans: 8.5 µmol/min/mg (cell-free extract) [McNeil 2000]
Molecular weight in Candida albicans: 41810 Da (calculated from amino acid sequence) [McNeil 2000]

Protein in Candida albicans SGY269: GLY1 (O13427) [McNeil 2000]
Natural substrates and products in Candida albicans SGY269: glycine metabolism [McNeil 2000]
Substrates and products in Candida albicans SGY269: L-threonine <=> glycine + acetaldehyde [McNeil 2000]

Protein in Escherichia coli WV_060327: studied in [di Salvo 2014]
Substrates and products in Escherichia coli WV_060327: L-allo-threonine -> glycine + acetaldehyde [di Salvo 2014]; L-threonine -> glycine + acetaldehyde [di Salvo 2014]

Protein in Caulobacter vibrioides CB15: CC_3093 (Q9A3V8) [Giger 2012]
Substrates and products in Caulobacter vibrioides CB15: L-allo-threonine -> glycine + acetaldehyde [Giger 2012]; L-threonine -> glycine + acetaldehyde [Giger 2012]

References:
[Kumagai 1972] Kumagai, H.; Nagate, T.; Yoshida, H.; Yamada, H. Threonine aldolase from Candida humicola. II. Purification, crystallization and properties (1972), Biochim. Biophys. Acta, 258, 779-790.
[Yamada 1970] Yamada, H.; Kumagai, H.; Nagate, T.; Yoshida, H. Crystalline threonine aldolase from Candida humicola (1970), Biochem. Biophys. Res. Commun., 39, 53-58.
[Liu 1997] Liu, J.Q.; Nagata, S.; Dairi, T.; Misono, H.; Shimizu, S.; Yamada, H. The GLY1 gene of Saccharomyces cerevisiae encodes a low-specific L-threonine aldolase that catalyzes cleavage of L-allo-threonine and L-threonine to glycine (1997), Eur. J. Biochem., 245, 289-293.
[Liu 1998b] Liu, J.Q.; Ito, S.; Dairi, T.; Itoh, N.; Kataoka, M.; Shimizu, S.; Yamada, H. Gene cloning, nucleotide sequencing, and purification and characterization of the low-specificity L-threonine aldolase from Pseudomonas sp. strain NCIMB 10558 (1998), Appl. Environ. Microbiol., 64, 549-554.
[McNeil 2000] McNeil, J.B.; Flynn, J.; Tsao, N.; Monschau, N.; Stahmann, K.; Haynes, R.H.; McIntosh, E.M.; Pearlman, R.E. Glycine metabolism in Candida albicans: characterization of the serine hydroxymethyltransferase (SHM1, SHM2) and threonine aldolase (GLY1) genes (2000), Yeast, 16, 167-175.
[Balk 2007] Balk, S.H.; Yoshioka, H.; Yukawa, H.; Harayama, S. Synthesis of L-threo-3,4-dihydroxyphenylserine (L-threo-DOPS) with thermostabilized low-specific L-threonine aldolase from Streptomyces coelicolor A3(2) (2007), J. Microbiol. Biotechnol., 17, 721-727.
[Baik 2009] Baik, S.H.; Yoshioka, H. Enhanced synthesis of L-threo-3,4-dihydroxyphenylserine by high-density whole-cell biocatalyst of recombinant L-threonine aldolase from Streptomyces avelmitilis (2009), Biotechnol. Lett., 31, 443-448.
[Gutierrez 2008] Gutierrez, M.L.; Garrabou, X.; Agosta, E.; Servi, S.; Parella, T.; Joglar, J.; Clapes, P. Serine hydroxymethyl transferase from Streptococcus thermophilus and L-threonine aldolase from Escherichia coli as stereocomplementary biocatalysts for the synthesis of beta-hydroxy-alpha,omega-diamino acid derivatives (2008), Chemistry, 14, 4647-4656.
[Gwon 2010] Gwon, H.J.; Baik, S.H. Diastereoselective synthesis of L-threo-3,4-dihydroxyphenylserine by low-specific L-threonine aldolase mutants (2010), Biotechnol. Lett., 32, 143-149.
[di Salvo 2014] di Salvo, M.L.; Remesh, S.G.; Vivoli, M.; Ghatge, M.S.; Paiardini, A.; D'Aguanno, S.; Safo, M.K.; Contestabile, R. On the catalytic mechanism and stereospecificity of Escherichia coli L-threonine aldolase (2014), FEBS J., 281, 129-145.
[Giger 2012] Giger, L.; Toscano, M.; Bouzon, M.; Marlière, P.; Hilvert, D. A novel genetic selection system for PLP-dependent threonine aldolases (2012), Tetrahedron, 68, 7549-7557.